Curated chemical-gene interactions, Comparative Toxicogenomics Database
Organism: Platichthys flesus

Interactions in context:
- [Atrazine co-treated with the compound co-treated with isoproturon] results in decreased expression of AMBP mRNA (PMID 16532367)
- [Atrazine co-treated with the compound co-treated with isoproturon] results in increased expression of APOA1 mRNA (PMID 16532367)
- [Atrazine co-treated with the compound co-treated with isoproturon] results in increased expression of APOH mRNA (PMID 16532367)
- [Atrazine co-treated with the compound co-treated with isoproturon] results in increased expression of ATP6 mRNA (PMID 16532367)
- [Atrazine co-treated with the compound co-treated with isoproturon] results in increased expression of BCP mRNA (PMID 16532367)
- [Atrazine co-treated with the compound co-treated with isoproturon] results in increased expression of BETATUB56D mRNA (PMID 16532367)
- [Atrazine co-treated with the compound co-treated with isoproturon] results in increased expression of CFL1 mRNA (PMID 16532367)
- [Atrazine co-treated with the compound co-treated with isoproturon] results in increased expression of COX1 mRNA (PMID 16532367)
- [Atrazine co-treated with the compound co-treated with isoproturon] results in increased expression of COX2 mRNA (PMID 16532367)
- [Atrazine co-treated with the compound co-treated with isoproturon] results in increased expression of COX3 mRNA (PMID 16532367)
- [Atrazine co-treated with the compound co-treated with isoproturon] results in increased expression of EEF1D mRNA (PMID 16532367)
- [Atrazine co-treated with the compound co-treated with isoproturon] results in decreased expression of EEF2 mRNA (PMID 16532367)
- [Atrazine co-treated with the compound co-treated with isoproturon] results in increased expression of ELOC mRNA (PMID 16532367)
- [Atrazine co-treated with the compound co-treated with isoproturon] results in decreased expression of FGB mRNA (PMID 16532367)
- [Atrazine co-treated with the compound co-treated with isoproturon] results in decreased expression of FGG mRNA (PMID 16532367)
- [Atrazine co-treated with the compound co-treated with isoproturon] results in decreased expression of GAPDH mRNA (PMID 16532367)
- [Atrazine co-treated with the compound co-treated with isoproturon] results in increased expression of GSN mRNA (PMID 16532367)
- [Atrazine co-treated with the compound co-treated with isoproturon] results in increased expression of HBB mRNA (PMID 16532367)
- [Atrazine co-treated with the compound co-treated with isoproturon] results in decreased expression of MHC mRNA (PMID 16532367)
- [Atrazine co-treated with the compound co-treated with isoproturon] results in increased expression of ND1 mRNA (PMID 16532367)
- [Atrazine co-treated with the compound co-treated with isoproturon] results in increased expression of NDUFB1 mRNA (PMID 16532367)
- [Atrazine co-treated with the compound co-treated with isoproturon] results in increased expression of PGLYRP1 mRNA (PMID 16532367)
- [Atrazine co-treated with the compound co-treated with isoproturon] results in decreased expression of PRSS2 mRNA (PMID 16532367)
- [Atrazine co-treated with the compound co-treated with isoproturon] results in decreased expression of PVALB mRNA (PMID 16532367)
- [Atrazine co-treated with the compound co-treated with isoproturon] results in decreased expression of PVALB3 mRNA (PMID 16532367)
- [Atrazine co-treated with the compound co-treated with isoproturon] results in increased expression of RPL10 mRNA (PMID 16532367)
- [Atrazine co-treated with the compound co-treated with isoproturon] results in decreased expression of RPL13A mRNA (PMID 16532367)
- [Atrazine co-treated with the compound co-treated with isoproturon] results in decreased expression of RPL19 mRNA (PMID 16532367)
- [Atrazine co-treated with the compound co-treated with isoproturon] results in increased expression of RPL22 mRNA (PMID 16532367)
- [Atrazine co-treated with the compound co-treated with isoproturon] results in decreased expression of RPL23 mRNA (PMID 16532367)
- [Atrazine co-treated with the compound co-treated with isoproturon] results in decreased expression of RPL24 mRNA (PMID 16532367)
- [Atrazine co-treated with the compound co-treated with isoproturon] results in decreased expression of RPL28 mRNA (PMID 16532367)
- [Atrazine co-treated with the compound co-treated with isoproturon] results in increased expression of RPL6 mRNA (PMID 16532367)
- [Atrazine co-treated with the compound co-treated with isoproturon] results in decreased expression of RPL7 mRNA (PMID 16532367)
- [Atrazine co-treated with the compound co-treated with isoproturon] results in increased expression of RPL9 mRNA (PMID 16532367)
- [Atrazine co-treated with the compound co-treated with isoproturon] results in decreased expression of RPLP2 mRNA (PMID 16532367)
- [Atrazine co-treated with the compound co-treated with isoproturon] results in decreased expression of RPS13 mRNA (PMID 16532367)
- [Atrazine co-treated with the compound co-treated with isoproturon] results in decreased expression of RPS18 mRNA (PMID 16532367)
- [Atrazine co-treated with the compound co-treated with isoproturon] results in decreased expression of RPS19 mRNA (PMID 16532367)
- [Atrazine co-treated with the compound co-treated with isoproturon] results in decreased expression of RPS2 mRNA (PMID 16532367)
- [Atrazine co-treated with the compound co-treated with isoproturon] results in decreased expression of RPS20 mRNA (PMID 16532367)
- [Atrazine co-treated with the compound co-treated with isoproturon] results in decreased expression of RPS25 mRNA (PMID 16532367)
- [Atrazine co-treated with the compound co-treated with isoproturon] results in increased expression of RPS3A mRNA (PMID 16532367)
- [Atrazine co-treated with the compound co-treated with isoproturon] results in increased expression of RPS4 mRNA (PMID 16532367)
- [Atrazine co-treated with the compound co-treated with isoproturon] results in decreased expression of RPS7 mRNA (PMID 16532367)
- [Atrazine co-treated with the compound co-treated with isoproturon] results in increased expression of RPS8 mRNA (PMID 16532367)
- [Atrazine co-treated with the compound co-treated with isoproturon] results in increased expression of TF mRNA (PMID 16532367)
- [Atrazine co-treated with the compound co-treated with isoproturon] results in decreased expression of TM1 mRNA (PMID 16532367)
- [Atrazine co-treated with the compound co-treated with isoproturon] results in increased expression of TM2D3 mRNA (PMID 16532367)
- [Atrazine co-treated with the compound co-treated with isoproturon] results in decreased expression of TNNT3 mRNA (PMID 16532367)

Compound: Diuron (MeSH D004237)
